MC1R
Type: protein
Organism: Homo sapiens
Identifier: Q01726
Protein name: Melanocyte-stimulating hormone receptor

Targets:
1. MC1R up-regulates Pigmentation (phenotype) (indirect). PMID 19656324
2. MC1R up-regulates the activity of GNA14 by binding. PMID 31160049
3. MC1R up-regulates the activity of GNA15 by binding. PMID 37742189
4. MC1R up-regulates the activity of GNAQ by binding. PMID 31160049
5. MC1R up-regulates the activity of GNAS by binding. PMID 31160049, PMID 20371771, PMID 37742189
6. MC1R represses the expression of TNF by transcriptional regulation (indirect). PMID 19656324